Curated chemical-gene interactions, Comparative Toxicogenomics Database
Organism: Mus musculus

The compound results in increased expression of mRNA:
- Alkbh5, Fto, Mettl14, Mettl3, Wtap, Ythdf2 (PMID 38157273)
- Abcb5 (PMID 29427708)

The compound results in increased expression of protein:
- Mettl3, Wtap (PMID 38157273)

The compound results in decreased activity of protein:
- Abcb1a (PMID 31368499)

The compound results in decreased expression of protein:
- Ly6c1 (PMID 38157273)

The compound results in increased methylation of 3' UTR:
- Tnf (PMID 38157273)

The compound results in increased methylation of 5' UTR:
- Tnf (PMID 38157273)

Effects on cell and tissue processes:
- the compound results in increased cell death, in Skin, Cell Line, Tumor (PMID 29427708)
- the compound results in decreased cell population proliferation, in Skin, Cell Line, Tumor (PMID 29427708)
- the compound results in increased mRNA methylation, in Macrophages, Cell Line (PMID 38157273)
- the compound results in decreased wound healing, spreading of cells, in Skin, Cell Line, Tumor (PMID 29427708)
- the compound results in decreased xenobiotic transmembrane transporter activity, in Skin, Cell Line, Tumor (PMID 29427708)

Compound: 2,4,6-tribromophenol (MeSH C004554)
